MNXR149089: 3-oxo-palmitoyl-[acyl-carrier protein] synthase

Reaction: CO2 (MNXM13) + O-(S-3-oxohexadecanoylpantetheine-4'-phosphoryl)-L-serine residue (MNXM728602) + a soluble [acyl-carrier protein] (MNXM740695) = H(+) (MNXM1) + O-(S-tetradecanoylpantetheine-4'-phosphoryl)-L-serine residue (MNXM728549) + a malonyl-[acp] (MNXM731939)
Mass and charge balanced.
Compounds:
- CO2 (MNXM13; chebi:16526), CO2, charge 0, SMILES O=C=O
- O-(S-3-oxohexadecanoylpantetheine-4'-phosphoryl)-L-serine residue (MNXM728602; chebi:78478), C30H53N3O10PS*2, charge -1, SMILES [*]N[C@@H](COP(=O)([O-])OCC(C)(C)[C@@H](O)C(=O)NCCC(=O)NCCSC(=O)CC(=O)CCCCCCCCCCCCC)C([*])=O
- a soluble [acyl-carrier protein] (MNXM740695; metacycM:ACP), C14H25N3O8PS*2, charge -1, SMILES [*]N[C@@H](COP(=O)([O-])OCC(C)(C)[C@@H](O)C(=O)NCCC(=O)NCCS)C([*])=O
- H(+) (MNXM1; mnx:PROTON), H, charge 1, SMILES [H+]
- O-(S-tetradecanoylpantetheine-4'-phosphoryl)-L-serine residue (MNXM728549; chebi:78477), C28H51N3O9PS*2, charge -1, SMILES [*]N[C@@H](COP(=O)([O-])OCC(C)(C)[C@@H](O)C(=O)NCCC(=O)NCCSC(=O)CCCCCCCCCCCCC)C([*])=O
- a malonyl-[acp] (MNXM731939; metacycM:MALONYL-ACP), C17H26N3O11PS*2, charge -2, SMILES [*]N[C@@H](COP(=O)([O-])OCC(C)(C)[C@@H](O)C(=O)NCCC(=O)NCCSC(=O)CC(=O)[O-])C([*])=O
EC numbers: 2.3.1.179 (beta-ketoacyl-[acyl-carrier-protein] synthase II); 2.3.1.41 (beta-ketoacyl-[acyl-carrier-protein] synthase I)

The same reaction in each source database:
- MetaCyc RXN-9539 (3-oxo-palmitoyl-[acyl-carrier protein] synthase): a myristoyl-[acp] + a malonyl-[acp] + H+ => a 3-oxohexadecanoyl-[acp] + CO2 + a soluble [acyl-carrier protein]
